MUC1 (mucin 1, cell surface associated)
Signalling relations curated in SPIKE. Organism: Homo sapiens.

- Upstream: MIR145 inhibits (-) MUC1. Luciferase activity assay [Sachdeva 2010, PMID 19996288]
- Upstream: LCK activates (+) MUC1 by phosphorylation [Li 2004, PMID 14766232]
- Upstream: ZAP70 activates (+) MUC1 by phosphorylation [Li 2004, PMID 14766232]
- Upstream: ABL1 activates (+) MUC1 by phosphorylation [Raina 2006, PMID 16888623] [Colicelli 2010, PMID 20841568]
- Interacts with: ABL1 [PMID 16888623]; LCK [PMID 14766232]; GRB2 (Y2H) [PMID 20936779]; CTNNB1 [PMID 14766232]; ZAP70 [PMID 14766232]